Slc30a7 (MGI:MGI:1913750)
Organism: Mus musculus
Type: Gene Ontology causal activity model

Annotated activities:
- Slc30a7 acts causally upstream of or within zinc ion transport [direct assay: PMID 12446736]
- Slc30a7 has zinc ion binding [curator inference: PMID 12446736]
Other statements:
- Slc30a7 (located in Golgi apparatus) [direct assay: PMID 12446736]
- Slc30a7 (located in cytoplasmic vesicle) [direct assay: PMID 12446736]